Pathway figure: Proposed model for the increase of bioactivity of membrane-bound TRAIL
Paper: Importance of TRAIL Molecular Anatomy in Receptor Oligomerization and Signaling. Implications for Cancer Therapy. Javier Naval, et al. Cancers (Basel). 2019 Apr;11(4):444. PMC6521207, F4
Candidate Homo sapiens genes, from OCR of the figure and alias matching: TNFSF10, TNFRSF10A, TNFRSF10B

Caption: Proposed model for the increase of bioactivity of membrane-bound TRAIL. (A) In the case of soluble TRAIL, death receptors (DRs) trimerize and promote the sequential recruitment of FADD and of caspase-8, forming the death-inducing signaling complex (DISC). Caspase-8 processing is enough to trigger apoptosis, but the mitochondrial pathway (through Bid processing) is needed to induce enough caspase-3 activation. (B) When TRAIL is present as a membrane-bound protein, TRAIL trimers on the membrane surface induce receptor clusterization and the subsequent enhanced DISC recruitment. Consequently, a high amount of caspase-8 is processed, being enough to directly induce caspase-3 activation.
